10-formyltetrahydrofolate:L-methionyl-tRNA(fMet) N-formyltransferase  (Methionyl-tRNA formyltransferase, fmt, UniProt P23882)

Organism: Escherichia coli K-12
EC: 2.1.2.9

Reactions catalysed
Tetrahydrofolic acid + N-formylmethionyl-tRNA(fMet) => L-Methionyl-tRNA(Met) + 10-Formyltetrahydrofolate

Function
Involved in methionyl-tRNA formyltransferase activity. Modifies the free amino group of the aminoacyl moiety of methionyl-tRNA(fMet). The formyl group appears to play a dual role in the initiator identity of N-formylmethionyl-tRNA by:(I) promoting its recognition by IF2 and (II) impairing its binding to EFTu-GTP.